2-[1-ethylsulfonyl-3-[4-(7H-pyrrolo[2,3-d]pyrimidin-4-yl)-1-pyrazolyl]-3-azetidinyl]acetonitrile
Type: chemical
Organism: Homo sapiens
Identifier: CHEBI:95341

Targets:
- 2-[1-ethylsulfonyl-3-[4-(7H-pyrrolo[2,3-d]pyrimidin-4-yl)-1-pyrazolyl]-3-azetidinyl]acetonitrile (chemical) down-regulates the activity of JAK1 by chemical inhibition. PMID 20363976
- 2-[1-ethylsulfonyl-3-[4-(7H-pyrrolo[2,3-d]pyrimidin-4-yl)-1-pyrazolyl]-3-azetidinyl]acetonitrile (chemical) down-regulates the activity of JAK2 by chemical inhibition. PMID 20363976